2 Indanone + Oxygen + 2 NADPH + 2 H+ <=> 2 3-Hydroxy-1-indanone + 2 NADP+
KEGG reaction R05433

## Equation
2 Indanone + Oxygen + 2 NADPH + 2 H+ <=> 2 3-Hydroxy-1-indanone + 2 NADP+

## Compounds
* NADPH (C00005, C21H30N7O17P3)
* NADP+ (C00006, C21H29N7O17P3)
* Oxygen (C00007, O2)
* H+ (C00080, H)
* Indanone (C01504, C9H8O)
* 3-Hydroxy-1-indanone (C07720, C9H8O2)

## Substrate-product pairs
* NADPH / NADP+ (RC00001)
* Indanone / 3-Hydroxy-1-indanone (RC00277)

## Pathways
* Polycyclic aromatic hydrocarbon degradation (map00624)
* Microbial metabolism in diverse environments (map01120)

## Enzymes
* (EC 1.14.12.-)

## Comment
* 1-indanone dioxygenase
* NADH (see R05431)
